Type: metabolite

Targets:
1. DP1 receptor [PTGDR] (agonist, full agonist; pKi 7.8-9.2; human; PMID 10448933, 7642548, 9579725, 16604093)
2. DP1 receptor [Ptgdr] (agonist, full agonist; pKi 7.7; mouse; PMID 9313928)
3. DP1 receptor [Ptgdr] (agonist, full agonist; pKi 7.6; rat; PMID 10448933)
4. DP2 receptor [PTGDR2] (agonist, full agonist; pKi 7.6-8.6; human; PMID 12466225, 16256979)
5. DP2 receptor [Ptgdr2] (agonist, full agonist; pKi 7.4-7.5; mouse; PMID 12721327, 16030019)
6. DP2 receptor [Ptgdr2] (agonist, full agonist; pIC50 8.2; rat; PMID 12975488)
7. EP1 receptor [Ptger1] (agonist, full agonist; pKi 5.2; rat; PMID 9537820)
8. EP1 receptor [PTGER1] (agonist, full agonist; pKi 4.7; human; PMID 11999132)
9. EP2 receptor [Ptger2] (agonist, full agonist; pKi 5.3; rat; PMID 9537820)
10. EP2 receptor [PTGER2] (agonist, full agonist; pKi 5.0; human; PMID 10462542)
11. EP3 receptor [Ptger3] (agonist, full agonist; pEC50 7.9; rat; EP3α isoform; PMID 9537820)
12. EP3 receptor [Ptger3] (agonist, full agonist; pKi 6.5; mouse; PMID 9313928)
13. EP3 receptor [Ptger3] (agonist, full agonist; pKi 8.9; rat; EP3α isoform; PMID 9537820)
14. EP3 receptor [Ptger3] (agonist, full agonist; pKi 5.9; rat; PMID 9537820)
15. EP4 receptor [PTGER4] (agonist, full agonist; pKi 8.7-9.0; human; PMID 10462542, 10952683)
16. EP4 receptor [PTGER4] (agonist, full agonist; pEC50 8.8; human; PMID 19584306)
17. EP4 receptor [Ptger4] (agonist, full agonist; pKi 5.9; rat; PMID 9537820)
18. FP receptor [Ptgfr] (agonist, full agonist; pKi 7.3; mouse; PMID 9313928)
19. FP receptor [PTGFR] (agonist, full agonist; pKi 7.7; human; PMID 12519077)

Ligand: PGD2